Organism: Gillisella ampelina (strain ATCC BAA-846 / DSM 112012 / S4) (Agrobacterium vitis)

Sub-pathway: AMP from IMP
Step 1 of 2: Adenylosuccinate synthetase, gene purA (Avi_3544), UniProt B9JRD7, EC 6.3.4.4
  IMP + L-aspartate + GTP = N(6)-(1,2-dicarboxyethyl)-AMP + GDP + phosphate + 2 H(+) [RHEA:15753]
  Cofactors: Mg(2+)
  Location: Cytoplasm
  Function: Plays an important role in the de novo pathway of purine nucleotide biosynthesis. Catalyzes the first committed step in the biosynthesis of AMP from IMP.
  Evidence for the pathway: by sequence model

Pathway: AMP biosynthesis via de novo pathway (purine metabolism) in Gillisella ampelina (strain ATCC BAA-846 / DSM 112012 / S4) (Agrobacterium vitis).
